Organism: Escherichia coli K-12
EC: 2.6.1.62

## Function
Involved in transaminase activity. Catalyzes the transfer of the alpha-amino group from S- adenosyl-L-methionine (SAM) to 7-keto-8-aminopelargonic acid (KAPA) to form 7,8-diaminopelargonic acid (DAPA). It is the only animotransferase known to utilize SAM as an amino donor.

## Reactions catalysed
8-amino-7-oxononanoic acid + S-Adenosylmethionine => S-Adenosyl-4-methylthio-2-oxobutanoate + 7,8-Diaminononanoate

Enzyme or complex: 7,8-diaminonanoate transaminase (Adenosylmethionine-8-amino-7-oxononanoate aminotransferase, bioA, UniProt P12995)